serine-sulfate ammonia-lyase
Rhea reaction RHEA:15605

Enzyme classification: EC 4.3.1.10, serine-sulfate ammonia-lyase
Equation: L-serine O-sulfate + H2O = sulfate + pyruvate + NH4(+) + H(+)
Participants:
- L-serine O-sulfate [L-serine O-sulfate(1−)]: CHEBI:57531; formula C3H6NO6S, charge -1; SMILES [NH3+][C@@H](COS(=O)(=O)[O-])C(=O)[O-]
- H2O [water]: CHEBI:15377; formula H2O, charge 0; SMILES O
- sulfate: CHEBI:16189; formula O4S, charge -2; SMILES O=S(=O)([O-])[O-]
- pyruvate: CHEBI:15361; formula C3H3O3, charge -1; SMILES CC(=O)C(=O)[O-]
- NH4(+) [ammonium]: CHEBI:28938; formula H4N, charge 1; SMILES [NH4+]
- H(+) [hydron]: CHEBI:15378; formula H, charge 1; SMILES [H+]
Reaction SMILES (left to right): [NH3+][C@@H](COS(=O)(=O)[O-])C(=O)[O-].[H]O[H]>>O=S(=O)([O-])[O-].CC(=O)C(=O)[O-].[H][N+]([H])([H])[H].[H+]
Status: approved, chemically balanced.
Gene Ontology function: GO:0050283 serine-sulfate ammonia-lyase activity
Cross-references: MetaCyc SERINE-SULFATE-AMMONIA-LYASE-RXN; KEGG R00532

Literature: PMID:5583990
